Automatic matches of the figure's words to Homo sapiens gene names (unchecked): CTNNB1, FZD5, ROR1, SMO, LRP5, JAK2, STAT3, SMAD2, SMAD3, SMAD4, FOS, ZEB1
Automatic matches of the figure's words to Mus musculus gene names (unchecked): pcp, Ctnnb1, Fzd5, Wnt5a, Ror1, Smo, Lrp5, Jak2, Stat3, Smad2, Smad3, Smad4, Fos, Zeb1

Caption: Signaling pathways employed by CSCs: Distinct combinations of paracrine and juxtracrine signals induce the EMT in different contexts. A representation of signaling pathways that CSCs have been reported to depend on is shown here. The transcription factors that are downstream of these signaling pathways act as co-factors and cooperate with the EMT-inducing transcription factors such as Snail to induce and maintain the mesenchymal/CSC state. The EMT program also activate several positive, self-reinforcing feedback loops in order to maintain cells in a mesenchymal/CSC state; shown here are three involving canonical and non-canonical Wnts as well as TGF-β. Nodes of the pathway that could be open to therapeutic targeting are indicated by red arrowheads.
Paper: Tackling the cancer stem cells – what challenges do they pose?. Diwakar R Pattabiraman, et al. Nat Rev Drug Discov. ;13(7):497-512. PMC4234172, F2
Pathway figure: Signaling pathways employed by CSCs: Distinct combinations of paracrine and juxtracrine signals induce the EMT in different contexts
